chromosomal protein MC1
KEGG ortholog K28135
Symbol: mc1

[Functional classification]
KEGG Orthology (KO) > Brite Hierarchies > Protein families: genetic information processing > Chromosome and associated proteins
Chromosome and associated proteins > Prokaryotic type > Nucleoid associated proteins > Other nucleoid associated proteins

[References]
Chartier F et al. Primary structure of the chromosomal protein MC1 from the archaebacterium Methanosarcina sp. CHTI 55. Biochim Biophys Acta 1008:309-14 (1989) PMID:2503033
Paquet F et al. Model of a DNA-protein complex of the architectural monomeric protein MC1 from Euryarchaea. PLoS One 9:e88809 (2014) PMID:24558431
